Equation: a (E)-2'-hydroxy-chalcone = a flavanone
Left side:
- a (E)-2'-hydroxy-chalcone [(E)-2'-hydroxy-chalcones]: CHEBI:231427; formula C15H2O2R10, charge 0; SMILES */C(=C\c1c(*)c(*)c(*)c(*)c1*)C(=O)c1c(*)c(*)c(*)c(*)c1O
Right side:
- a flavanone [flavanones]: CHEBI:28863; formula C15H2O2R10, charge 0; SMILES *c1c(*)c(*)c(C2Oc3c(*)c(*)c(*)c(*)c3C(=O)C2*)c(*)c1*
Reaction SMILES (left to right): *C1=C(*)C(*)=C(/C=C(\*)C(=O)C2=C(O)C(*)=C(*)C(*)=C2*)C(*)=C1*>>*C1=C(*)C(*)=C(C2OC3=C(C(=O)C2*)C(*)=C(*)C(*)=C3*)C(*)=C1*
Status: approved, chemically balanced.
General form of 3 reaction(s):
- 2',4,4',6'-tetrahydroxychalcone = (2S)-naringenin (RHEA:79891)
- isoliquiritigenin = (2S)-liquiritigenin (RHEA:79903)
- 2',4'-dihydroxychalcone = (2S)-7-hydroxyflavanone (RHEA:80019)

Enzyme classification: EC 5.5.1.6, chalcone isomerase
Cross-references: MetaCyc CHALCONE-ISOMERASE-RXN; KEGG R02898
Comment: Published in Purification and properties of chalcone-flavanone isomerase from soya bean seed. Moustafa, E. and Wong, E. Phytochemistry 6 (1967) 625–632.
Rhea entry RHEA:80007.
